Uncharacterized oxidoreductase ygbJ (ygbJ, b2736, UniProt Q46888)

Organism: Escherichia coli K-12 MG1655
EC: 1.1.1.411

Metabolites
3-Hydroxyisobutyric acid

References
PMID 9278503, PMID 16738553